Organism: Homo sapiens
Source: CollecTRI
Content: signed transcription factor to target gene interactions collected from curated and text-mined resources

Targets with no sign in the literature, counted as activated by default (1):
- IL3 (interleukin 3): TRRUST; PMID 15735013

Transcription factor: RUNX1T1 (RUNX1 partner transcriptional co-repressor 1)
